MNXR202535: reaction in the MetaNetX namespace

Reaction: NADH + H(+) + pentan-2-one + NH4(+) = 2-aminopentane + NAD(+) + H2O
Mass and charge balanced.

The same reaction in each source database:
- Rhea 76855: 2-aminopentane + NAD(+) + H2O = pentan-2-one + NH4(+) + NADH + H(+)
